Organism: Homo sapiens
Assembly: Heterodimer

Components:
- E2F1 (Transcription factor E2F1, UniProt Q01094), 1 copy
- TFDP1 (Transcription factor Dp-1, UniProt Q14186), 1 copy

Evidence: physical interaction evidence used in manual assertion (ECO:0000353); intact:EBI-6878536

Complex: E2F1-DP1 transcription factor complex
Complex Portal accession: CPX-1971
Also called: E2F1-DP1 complex; E2F1:DP1

Transcription factor complex which binds DNA through the E2 recognition site, 5'-TTTC[CG]CGC-3', typically associated with the promoters of genes active in S phase. Activates genes that stimulate DNA synthesis and cell cycle advancement.

Properties: The heterodimer has an intertwined structure consisting of an intermolecular coiled coil, an intermolecular beta- sandwich, five additional alpha-helices and a short two-stranded beta-sheet. The coiled coil (CC) is formed by a 35 residue helix from the E2F1 CC domain and a 48 residue helix from the TFDP1 CC domain. The intermolecular beta-sandwich structure consists of two four-stranded beta-sheets that pack across a mixed hydrophobic core involving both E2F1 and TFDP1 side chains. Each sheet has a pair of strands from E2F1 and a pair of strands from TFDP1.

Gene Ontology: regulation of DNA-templated transcription (GO:0006355); transcription regulatory region sequence-specific DNA binding (GO:0000976); sequence-specific DNA binding RNA polymerase II transcription factor activity (GO:0000981); sequence-specific DNA binding (GO:0043565); RNA polymerase II transcription factor complex (GO:0090575)